sibiromycin biosynthesis (MetaCyc pathway; reactions matched in BKMS-react)

- no enzyme assigned; catechol oxidase (EC 1.10.3.1); L-tyrosine peroxygenase (EC 1.11.2.6); tyrosinase (EC 1.14.18.1) [Homo sapiens TYR; Mus musculus Tyr]: L-tyrosine + H2O2 = L-dopa + H2O
   note: natural substrates
   ids: KEGG R00031,R00731; MetaCyc RXN-21208,RXN-5861; SABIO-RK 1094,622; BRENDA BR50166,BR53064
- 3-hydroxy-4-methylanthranilate adenylyltransferase (EC 2.7.7.97): ATP + 3-hydroxy-4-methylanthranilate = diphosphate + 3-hydroxy-4-methylanthranilyl-adenylate
   note: natural substrates
   ids: MetaCyc RXN-17074; BRENDA BR51894
- no enzyme assigned: 2,3-seco-dopa = 4-[(1E)-3-carboxy-3-oxoprop-1-en-1-yl]-2,3-dihydro-1H-pyrrole-2-carboxylate + H2O
   note: natural substrates
   ids: MetaCyc RXN-12854
- 3-hydroxy-4-methylanthranilyl-[aryl-carrier protein] 5-monooxygenase (EC 1.14.13.223): 3-hydroxy-4-methyl-anthranilyl-[SibE aryl-carrier protein] + NADH + dioxygen + H+ = 3,5-dihydroxy-4-methyl-anthranilyl-[SibE aryl-carrier protein] + NAD+ + H2O
   note: natural substrates, generic, protein
   ids: MetaCyc RXN-17497
-  (EC 2.1.1): S-adenosyl-L-methionine + (2S)-4-ethenyl-2,3-dihydro-1H-pyrrole-2-carboxylate = S-adenosyl-L-homocysteine + (2S)-4-(prop-1-en-1-yl)-2,3-dihydro-1H-pyrrole-2-carboxylate + H+
   note: natural substrates
   ids: MetaCyc RXN-21205
- no enzyme assigned: (2S)-4-propylidene-2,3-dihydropyrrole-2-carboxylate + reduced factor 420 = (2S)-4-propylidenepyrrolidine-2-carboxylate + oxidized factor 420
   note: natural substrates, generic, protein
   ids: MetaCyc RXN-23231
-  (EC 2.4.1): dTDP-sibirosamine + sibiromycin aglycon = sibiromycin + dTDP + H+
   note: natural substrates
   ids: MetaCyc RXN-23241
- stizolobinate synthase (EC 1.13.11.30): L-dopa + O2 = 5-(L-alanin-3-yl)-2-hydroxy-cis,cis-muconate 6-semialdehyde
   note: subsequently R04600 or R04601; natural substrates
   ids: KEGG R02076; MetaCyc STIZOLOBINATE-SYNTHASE-RXN; BRENDA BR37131
- no enzyme assigned: 3-hydroxy-4-methylanthranilyl-adenylate + holo-[SibE aryl-carrier protein] = 3-hydroxy-4-methyl-anthranilyl-[SibE aryl-carrier protein] + AMP + H+
   note: natural substrates, generic, protein
   ids: MetaCyc RXN-17498
- no enzyme assigned: 4-[(1E)-3-carboxy-3-oxoprop-1-en-1-yl]-2,3-dihydro-1H-pyrrole-2-carboxylate + H2O = (2S)-4-ethenyl-2,3-dihydro-1H-pyrrole-2-carboxylate + oxalate + H+
   note: The exact path between these two intermediates of lincomycin biosynthesis is not yet known.; natural substrates
   ids: MetaCyc RXN-12859
- no enzyme assigned: (2S)-4-propylidenepyrrolidine-2-carboxy-[SibD non-ribosomal peptide synthase] + 3,5-dihydroxy-4-methyl-anthranilyl-[SibE aryl-carrier protein] = (2S)-1-(2-amino-3,5-dihydroxy-4-methylbenzoyl)-4-propylidenepyrrolidine-2-carboxy-[SibD non-ribosomal peptide synthase] + holo-[SibE aryl-carrier protein]
   note: natural substrates, generic, protein
   ids: MetaCyc RXN-23242
- no enzyme assigned: (2S)-4-(prop-1-en-1-yl)-2,3-dihydro-1H-pyrrole-2-carboxylate = (2S)-4-propylidene-2,3-dihydropyrrole-2-carboxylate + H+
   note: natural substrates
   ids: MetaCyc RXN-21206
- no enzyme assigned: ATP + (2S)-4-propylidenepyrrolidine-2-carboxylate + H+ = (2S)-4-propylidenepyrrolidine-2-carboxy-adenylate + diphosphate
   note: natural substrates
   ids: MetaCyc RXN-23233
- no enzyme assigned: (2S)-1-(2-amino-3,5-dihydroxy-4-methylbenzoyl)-4-propylidenepyrrolidine-2-carboxy-[SibD non-ribosomal peptide synthase] + NADPH + H+ = (5E,7S,8R)-8,11,13-trihydroxy-12-methyl-5-propylidene-3,9-diazatricyclo[8.4.0.03,7]tetradeca-1(14),10,12-trien-2-one + holo SibD non-ribosomal peptide synthase + NADP+
   note: natural substrates, generic, protein
   ids: MetaCyc RXN-23235
- no enzyme assigned: (2S)-4-propylidenepyrrolidine-2-carboxy-adenylate + holo SibD non-ribosomal peptide synthase = (2S)-4-propylidenepyrrolidine-2-carboxy-[SibD non-ribosomal peptide synthase] + AMP + H+
   note: natural substrates, generic, protein
   ids: MetaCyc RXN-23234
- no enzyme assigned: (5E,7S,8R)-8,11,13-trihydroxy-12-methyl-5-propylidene-3,9-diazatricyclo[8.4.0.03,7]tetradeca-1(14),10,12-trien-2-one + FAD + H+ = sibiromycin aglycon + FADH2
   note: natural substrates
   ids: MetaCyc RXN-23232
Gene names in square brackets are Swiss-Prot proteins with that EC number.